Left side:
- 11(S)-hydroxy-14(S),15(S)-epoxy-(5Z,8Z,12E)-eicosatrienoate [11(S)-hydroxy-14(S),15(S)-hepoxilin A3(1−)]: CHEBI:132201; formula C20H31O4, charge -1; SMILES CCCCC[C@@H]1O[C@H]1/C=C/[C@@H](O)C/C=C\C/C=C\CCCC(=O)[O-]
- glutathione [glutathionate(1−)]: CHEBI:57925; formula C10H16N3O6S, charge -1; SMILES [NH3+][C@@H](CCC(=O)N[C@@H](CS)C(=O)NCC(=O)[O-])C(=O)[O-]
Right side:
- (11S,15S)-dihydroxy-14(R)-S-glutathionyl-(5Z,8Z,12E)-eicosatrienoate [11(S),15(S)-dihydroxy-14(R)-(S-glutathionyl)-5(Z),8(Z),12(E)-icosatrienoate(2−)]: CHEBI:132200; formula C30H47N3O10S, charge -2; SMILES CCCCC[C@H](O)[C@@H](/C=C/[C@@H](O)C/C=C\C/C=C\CCCC(=O)[O-])SC[C@H](NC(=O)CC[C@H]([NH3+])C(=O)[O-])C(=O)NCC(=O)[O-]
Reaction SMILES (left to right): CCCCC[C@@H]1O[C@H]1/C=C/[C@@H](O)C/C=C\C/C=C\CCCC(=O)[O-].[NH3+][C@@H](CCC(=O)N[C@@H](CS)C(=O)NCC(=O)[O-])C(=O)[O-]>>CCCCC[C@H](O)[C@@H](/C=C/[C@@H](O)C/C=C\C/C=C\CCCC(=O)[O-])SC[C@H](NC(=O)CC[C@H]([NH3+])C(=O)[O-])C(=O)NCC(=O)[O-]
Status: approved, chemically balanced.

Enzymes curated in Swiss-Prot (23 proteins, 14 organisms):
- Homo sapiens (Human): GSTP1, Glutathione S-transferase P (P09211; physiological direction left-to-right; experimental; PMID:21046276); GSTM1, Glutathione S-transferase Mu 1 (P09488; physiological direction left-to-right; experimental; PMID:21046276); GSTM2, Glutathione S-transferase Mu 2 (P28161; physiological direction left-to-right; experimental; PMID:21046276)
- Bos taurus (Bovine): GSTP1, Glutathione S-transferase P (P28801; physiological direction left-to-right; by similarity); GSTM1, Glutathione S-transferase Mu 1 (Q9N0V4; physiological direction left-to-right; by similarity)
- Capra hircus (Goat): GSTP1, Glutathione S-transferase P (Q9TTY8; physiological direction left-to-right; by similarity)
- Cavia porcellus (Guinea pig): GSTM1, Glutathione S-transferase B (P16413; physiological direction left-to-right; by similarity)
- Cricetulus longicaudatus (Long-tailed dwarf hamster): GSTP1, Glutathione S-transferase P (P46424; physiological direction left-to-right; by similarity)
- Macaca fascicularis (Crab-eating macaque) (Cynomolgus monkey): GSTM2, Glutathione S-transferase Mu 2 (Q9TSM4; physiological direction left-to-right; by similarity); GSTM1, Glutathione S-transferase Mu 1 (Q9TSM5; physiological direction left-to-right; by similarity)
- Macaca fuscata fuscata (Japanese macaque): GSTM2, Glutathione S-transferase Mu 2 (Q9BEB0; physiological direction left-to-right; by similarity)
- Macaca mulatta (Rhesus macaque): GSTP1, Glutathione S-transferase P (Q28514; physiological direction left-to-right; by similarity)
- Mesocricetus auratus (Golden hamster): GSTP1, Glutathione S-transferase P (Q60550; physiological direction left-to-right; by similarity)
- Mus musculus (Mouse): Gstm1, Glutathione S-transferase Mu 1 (P10649; physiological direction left-to-right; by similarity); Gstm2, Glutathione S-transferase Mu 2 (P15626; physiological direction left-to-right; by similarity); Gstp1, Glutathione S-transferase P 1 (P19157; physiological direction left-to-right; by similarity)
- Nothocricetulus migratorius (Gray dwarf hamster) (Cricetulus migratorius): GSTP1, Glutathione S-transferase P (P47954; physiological direction left-to-right; by similarity)
- Pongo abelii (Sumatran orangutan) (Pongo pygmaeus abelii): GSTM2, Glutathione S-transferase Mu 2 (Q5R8E8; physiological direction left-to-right; by similarity); GSTP1, Glutathione S-transferase P (Q5R8R5; physiological direction left-to-right; by similarity)
- Rattus norvegicus (Rat): Gstm1, Glutathione S-transferase Mu 1 (P04905; physiological direction left-to-right; by similarity); Gstp1, Glutathione S-transferase P (P04906; physiological direction left-to-right; by similarity); Gstm2, Glutathione S-transferase Mu 2 (P08010; physiological direction left-to-right; by similarity)
- Sus scrofa (Pig): GSTP1, Glutathione S-transferase P (P80031; physiological direction left-to-right; by similarity)

Literature: PMID:21046276

These participants make up RHEA:50260: 11(S)-hydroxy-14(S),15(S)-epoxy-(5Z,8Z,12E)-eicosatrienoate + glutathione = (11S,15S)-dihydroxy-14(R)-S-glutathionyl-(5Z,8Z,12E)-eicosatrienoate
